unm_swuv22a (ZFIN:ZDB-GENE-150729-2)
GO-CAM causal activity model. Organism: Danio rerio.

Annotated activities:
- ZDB-GENE-150729-2 acts causally upstream of or within digestive tract development [mutant phenotype: PMID 25824031]